Spermidine biosynthesis in Synechococcus elongatus (strain ATCC 33912 / PCC 7942 / FACHB-805) (Anacystis nidulans R2)

Class: Amine and polyamine biosynthesis

Sub-pathway: spermidine from putrescine
Step 1 of 1: Polyamine aminopropyltransferase, gene speE (Synpcc7942_0628), UniProt Q31QK9, EC 2.5.1.16
  S-adenosyl 3-(methylsulfanyl)propylamine + putrescine = S-methyl-5'-thioadenosine + spermidine + H(+) [RHEA:12721]
  Location: Cytoplasm
  Function: Catalyzes the irreversible transfer of a propylamine group from the amino donor S-adenosylmethioninamine (decarboxy-AdoMet) to putrescine (1,4-diaminobutane) to yield spermidine.
  Evidence for the pathway: by sequence model
